Melanoma: Molecular genetics, metastasis, targeted therapies, immunotherapies, and therapeutic resistance
Melanoma: Molecular genetics, metastasis, targeted therapies, immunotherapies, and therapeutic resistance. William Wagstaff, et al. Genes Dis. 2022 Nov;9(6):1608-1623. PMC9485270, F6

Targeted therapies and resistance for melanoma. (A) This panel depicts the major players in the MAPK signaling pathway along with two drugs used to inhibit the pathway. Vemurafenib is a RAF inhibitor, while Trametinib is an MEK inhibitor. (B) Combination therapy and targeted therapy resistance. BRAF and MEK inhibitors can be used together to overcome the resistance to BRAF inhibitors. However, tumors can use other mechanisms to escape BRAF/MEK inhibitor treatment, including up-regulating RAS and/or PI3K-AKT pathways. Some tumor cells have mutations in RAS, RAF, or MEK that allow them to escape canonical BRAF/MEK inhibitor treatment, while others are able to grow and proliferate due to stromal cells that secrete high levels of HGH (see the text). The illustrations were inspired by BioRender.
